Reaction class: C1y-C7x:*-*:C1x+O1a+O2x-C1x+O6a+O7x
KEGG reaction class RC01260 (atom-type changes at the reaction centre, the different atoms and the matched atoms)

[Substrate-product pairs]
Thromboxane B2 / 11-Dehydro-thromboxane B2

[Reactions]
Thromboxane B2 + Acceptor <=> 11-Dehydro-thromboxane B2 + Reduced acceptor (R05060)

[Pathways]
Arachidonic acid metabolism (rn00590)
Metabolic pathways (rn01100)
